Pathway: L-tryptophan biosynthesis
Organism: Streptococcus pneumoniae serotype 4 (strain ATCC BAA-334 / TIGR4)

Class: Amino-acid biosynthesis

Sub-pathway: L-tryptophan from chorismate
Step 2 of 5: Anthranilate phosphoribosyltransferase, gene trpD (SP_1815), UniProt P66999, EC 2.4.2.18
  N-(5-phospho-beta-D-ribosyl)anthranilate + diphosphate = 5-phospho-alpha-D-ribose 1-diphosphate + anthranilate [RHEA:11768]
  Cofactors: Mg(2+)
  Function: Catalyzes the transfer of the phosphoribosyl group of 5-phosphorylribose-1-pyrophosphate (PRPP) to anthranilate to yield N-(5'-phosphoribosyl)-anthranilate (PRA).
  Evidence for the pathway: by sequence model
Step 3 of 5: N-(5'-phosphoribosyl)anthranilate isomerase, gene trpF (SP_1813), UniProt Q97P31, EC 5.3.1.24
  N-(5-phospho-beta-D-ribosyl)anthranilate = 1-(2-carboxyphenylamino)-1-deoxy-D-ribulose 5-phosphate [RHEA:21540]
  Evidence for the pathway: by sequence model
Step 4 of 5: Indole-3-glycerol phosphate synthase, gene trpC (SP_1814), UniProt Q97P30, EC 4.1.1.48
  1-(2-carboxyphenylamino)-1-deoxy-D-ribulose 5-phosphate + H(+) = (1S,2R)-1-C-(indol-3-yl)glycerol 3-phosphate + CO2 + H2O [RHEA:23476]
  Evidence for the pathway: by sequence model
Step 5 of 5: Tryptophan synthase alpha chain, gene trpA (SP_1811), UniProt Q97P33, EC 4.2.1.20
  (1S,2R)-1-C-(indol-3-yl)glycerol 3-phosphate + L-serine = D-glyceraldehyde 3-phosphate + L-tryptophan + H2O [RHEA:10532]
  Function: The alpha subunit is responsible for the aldol cleavage of indoleglycerol phosphate to indole and glyceraldehyde 3-phosphate.
  Evidence for the pathway: by sequence model
Step 5 of 5: Tryptophan synthase beta chain, gene trpB (SP_1812), UniProt Q97P32, EC 4.2.1.20
  (1S,2R)-1-C-(indol-3-yl)glycerol 3-phosphate + L-serine = D-glyceraldehyde 3-phosphate + L-tryptophan + H2O [RHEA:10532]
  Cofactors: pyridoxal 5'-phosphate
  Function: The beta subunit is responsible for the synthesis of L-tryptophan from indole and L-serine.
  Evidence for the pathway: by sequence model
